KEGG pathway analysis led to the enrichment of DEGs from the wheat shoot in (a) photosynthesis pathway and (b) nitrogen metabolism pathway
Transcription strategies related to photosynthesis and nitrogen metabolism of wheat in response to nitrogen deficiency. Xin Liu, et al. BMC Plant Biol. 2020;20:448. PMC7528333, Fig. 8

The KEGG pathway analysis led to the enrichment of DEGs from the wheat shoot in (a) photosynthesis pathway and (b) nitrogen metabolism pathway. The enrichment of DEGs in (b) the extracellular pathway as per the GO analysis, (c) the nitrogen metabolism pathway as per the KEGG analysis (d) identified in the root of the wheat plant. The red frame represents the up-regulated genes; the green frame represents the down-regulated genes
